# LIN-10-LIN-2-LIN-7 complex, LIN7A variant
Organism: Mus musculus
Complex Portal accession: CPX-7741
Also called: CASK-Veli-Mint1 complex

Scaffolding complex which appears to act as a major organization hub for modulating cellular functions, such as neuronal synaptic transmission, and cell polarity establishment and maintenance, with four PDZ domains, an SH3-GK tandem, and a PTB domain not involved in complex formation and thus available for binding to various target proteins. May associate with the motor protein Kif17 (Q99PW8) to transport vesicles containing N-methyl-D-aspartate (NMDA) receptor subunit NR2B (Q01097) along microtubules..

Properties: Complex formation requires heterodimerization of the L27 domains of Cask and Lin7a. The interaction between Cask and Apba1 is mediated by the CaMK domain of CASK. It is unclear if kinase activity is required in this complex.

Gene Ontology: membrane (GO:0016020); protein transport (GO:0015031)

Components:
- Apba1 (Amyloid-beta A4 precursor protein-binding family A member 1, UniProt B2RUJ5)
- Cask (Peripheral plasma membrane protein CASK, UniProt O70589)
- Lin7a (Protein lin-7 homolog A, UniProt Q8JZS0)

Evidence: biological system reconstruction evidence based on inference from background scientific knowledge used in manual assertion (ECO:0005547)
References: PMID 15863617, PMID 10846156